# (Gal)1 (GlcNAc)1
KEGG glycan G10103

Properties
  Mass: 383.4
  Composition: (Gal)1 (GlcNAc)1

Cross-references
  CCSD
  GlyTouCan: G12646DO
  JCGGDB: JCGG-STR015167
